Erc2 (MGI:MGI:1098749)
GO-CAM causal activity model. Organism: Mus musculus.

Annotated activities:
- Erc2 has protein binding; input Ppfia4 [physical interaction: PMID 23791195]
- Erc2 has protein binding; input Ppfia2 [physical interaction: PMID 23791195]
- Erc2 has protein binding; input Ppfia1 [physical interaction: PMID 23791195]
Other statements:
- Erc2 (located in synapse) [direct assay: PMID 23791195]